Ectoine biosynthesis in Shouchella clausii (strain KSM-K16) (Alkalihalobacillus clausii)

Class: Amine and polyamine biosynthesis

Sub-pathway: L-ectoine from L-aspartate 4-semialdehyde
Step 1 of 3: Diaminobutyrate--2-oxoglutarate transaminase, gene ectB (ABC0335), UniProt Q5WL78, EC 2.6.1.76
  L-2,4-diaminobutanoate + 2-oxoglutarate = L-aspartate 4-semialdehyde + L-glutamate [RHEA:11160]
  Cofactors: pyridoxal 5'-phosphate
Step 2 of 3: L-2,4-diaminobutyric acid acetyltransferase, gene ectA (ABC0334), UniProt Q5WL79, EC 2.3.1.178
  L-2,4-diaminobutanoate + acetyl-CoA = (2S)-4-acetamido-2-aminobutanoate + CoA + H(+) [RHEA:16901]
Step 3 of 3: L-ectoine synthase, gene ectC (ABC0336), UniProt Q5WL77, EC 4.2.1.108
  (2S)-4-acetamido-2-aminobutanoate = L-ectoine + H2O [RHEA:17281]
  Function: Catalyzes the circularization of gamma-N-acetyl-alpha,gamma-diaminobutyric acid (ADABA) to ectoine (1,4,5,6-tetrahydro-2-methyl-4-pyrimidine carboxylic acid), which is an excellent osmoprotectant.
  Evidence for the pathway: by sequence model
